Relations of Homo sapiens MIR181B2 in Comparative Toxicogenomics Database, through Pathway Commons

MIR181B2 is affected by 2,3,7,8-tetrachlorodibenzodioxine [PMID 30096437]; sodium arsenite [PMID 34032870].